UV-damage endonuclease (gene UVE1, UniProt Q10988, HMDBP12796); also called UVDE

Organism: Schizosaccharomyces pombe 972h-
EC: 3.-.-.-
Specific function: Endonuclease for the repair of UV-irradiated DNA. Involved in the excision of cyclobutane pyrimidine dimers (CPD) and 6-4 pyrimidine pyrimidones (6-4PP) which forms the UV damage repair (UVDR) pathway. Functions also in oxidative damage repair in vivo. Provides back-up AP endonuclease activity to apn2 together with apn1.
Domains: UvdE (PF03851)

Associated metabolites
Cyclobutane

Gene Ontology
Biological process: UV-damage excision repair, DNA incision; mismatch repair; pyrimidine dimer repair; UV-damage excision repair; base-excision repair; nucleotide-excision repair; mitochondrial DNA repair
Cellular component: mitochondrial chromosome; mitochondrion; nucleus
Molecular function: 5' deoxyribonuclease (pyrimidine dimer) activity; heteroduplex DNA loop binding; endonuclease activity

References
PMID 8614629, PMID 9023111, PMID 11859360, PMID 14599746, PMID 14704348